# ARID3A
Organism: Homo sapiens
Identifier: Q99856
Protein name: AT-rich interactive domain-containing protein 3A

Regulation collected from pathway and interaction resources:
TP53 (Cellular tumor antigen p53) activates ARID3A [HPRD, SPIKE, Wang; PMID 12136662, 15017387, 18431400]
BTK (Tyrosine-protein kinase BTK) acts on ARID3A [HPRD, PhosphoPoint, SPIKE; PMID 15203319]
GTF2I (General transcription factor II-I) activates ARID3A [SIGNOR, SPIKE; PMID 16738337]
Signalling regulators without a cited paper, each activates ARID3A: CLK2, NEK3, PRKAA2, PRKCZ [PhosphoNetworks, Wang]; FGFR4, PRKACA, PRKCD, RPS6KA4, RPS6KB1, STK17A, SYK, TNNI3K [Wang]
TP53 (Cellular tumor antigen p53) induces transcription of ARID3A [DoRothEA-reviews, ExTRI, GEREDB, PAZAR, RegNetwork, TRED, DoRothEA confidence A; PMID 12136662, 12692263, 22172947, 18431400]
BCOR (BCL-6 corepressor) induces transcription of ARID3A [IntAct; PMID 27505670]
hsa-let-7e-5p targets the mRNA of ARID3A [miRTarBase; PMID 28408353]
hsa-miR-125b targets the mRNA of ARID3A [miRTarBase, ncRDeathDB; PMID 22469780]
hsa-miR-125b-1-3p targets the mRNA of ARID3A [ncRDeathDB; PMID 22469780]
hsa-miR-125b-2* targets the mRNA of ARID3A [ncRDeathDB; PMID 22469780]
Binding partners, no direction known: E2F2 [HPRD, SPIKE; PMID 15017387]; E2F4 [HPRD, SPIKE; PMID 15017387]; SP100 [HPRD, Lit-BM-17, SPIKE; PMID 15017387, 10921892]; UBE2E3 [HPRD, Lit-BM-17, SPIKE; PMID 15017387]

Intercellular roles and location: intracellular